ZNF516: innate immunity interactions
Curated in InnateDB. Organism: Homo sapiens.

Complex of 10 interactors (physical association). anti tag coimmunoprecipitation, epithelial cell, embryonic kidney cell line, PMID 21903422